# Cg0979 regulon

Organism: Corynebacterium efficiens YS-314
Source: RegPrecise 3
Regulator type: Transcription factor
Regulation mode: repressor
Size: 3 genes in 1 operons
Method: comparative genomics reconstruction; positions are relative to the first gene's start codon

Regulated operons:
Operon cg0979-cg0978-cg0977
  Site: GTTACTGGGTAAC at -70 (score 5.5)
  cg0979 (CE0933): Predicted lipoprotein export transcriptional regulator, ParR family
  cg0978 (CE0932): Predicted lipoprotein release ABC transporter, ATP-binding protein
  cg0977 (CE0931): Predicted lipoprotein release ABC transporter, permease protein

Biological process: Lipoprotein export
Regulator family: PadR
Regulator locus tag: CE0933
Regulog: Cg0979 - Corynebacteriaceae
